A scenario is the conversion of a defined substrate into a defined product. Each reaction list is pooled over the scenarios named above it and their alternative paths, so a single conversion may use only some of its reactions.

Scenario: Fucose to Lactate and GlyceroneP
  NAD + 1,2-Propanediol <=> NADH + H+ + L-Lactaldehyde (EC 1.1.1.77)
  H2O + NAD + L-Lactaldehyde => NADH + 2 H+ + L-Lactate (EC 1.2.1.-, 1.2.1.21, 1.2.1.22)
  L-Fucose <=> L-Fuculose (EC 5.3.1.25, 5.3.1.3)
  ATP + L-Fuculose <=> ADP + H+ + L-Fuculose1-phosphate (EC 2.7.1.51)
  L-Fuculose1-phosphate <=> Glycerone-phosphate + L-Lactaldehyde (EC 4.1.2.17)

These steps belong to the SEED subsystem L-fucose utilization.